4-fluoro-N-(3-(1-methyl-4-piperidinyl)-1H-indol-5-yl)benzamide
Cavia porcellus, Comparative Toxicogenomics Database, MeSH C108218

Effects on cell and tissue processes:
- 4-fluoro-N-(3-(1-methyl-4-piperidinyl)-1H-indol-5-yl)benzamide affects regulation of blood pressure, in Dura Mater, Blood Vessels (PMID 11487512)
